MNXR207036: reaction in the MetaNetX namespace

Reaction: L-threonine + L-isoleucine + L-tryptophan = Tryptophanyl-Threonyl-Isoleucine + 2 H2O
Mass and charge balanced.
Compounds:
- L-threonine (MNXM142; chebi:57926), C4H9NO3, charge 0, SMILES C[C@@H](O)[C@H]([NH3+])C(=O)[O-]
- L-isoleucine (MNXM728337; chebi:58045), C6H13NO2, charge 0, SMILES CC[C@H](C)[C@H]([NH3+])C(=O)[O-]
- L-tryptophan (MNXM741553; chebi:57912), C11H12N2O2, charge 0, SMILES [NH3+][C@@H](CC1=CNC2=C1C=CC=C2)C(=O)[O-]
- Tryptophanyl-Threonyl-Isoleucine (MNXM1560788; vmhM:trpthrile), C21H30N4O5, charge 0, SMILES CCC(C)C(N=C(O)C(N=C(O)C(N)CC1=CNC2=CC=CC=C12)C(C)O)C(=O)O
- H2O (WATER; mnx:WATER), H2O, charge 0, SMILES [H]O[H]

The same reaction in each source database:
- VMH TRPTHRILEr: 2 Water + Tryptophanyl-Threonyl-Isoleucine => L-threonine + L-isoleucine + L-tryptophan
